UAB 30
Rattus norvegicus, Comparative Toxicogenomics Database, MeSH C112106

UAB 30 analog results in increased expression of mRNA:
- Acaa1a, Acaca, Cd36, Cyp2b1, Cyp4b1, Cyp7a1, Ech1, Echdc1, Egr1, Ehhadh, Ephx2, Gsta4, Gsta5, Gstp1, Mdh1, Nqo1, Nr0b2, Scd, Slc2a5, Srebf1, Sult1b1 (PMID 23292798)

UAB 30 results in increased expression of mRNA:
- Cyp1a1, Cyp1a2, Cyp1b1, Cyp2b1, Cyp7a1, Egr1, Ehhadh, Ethe1, Fasn, Gsta5, Gstm3, Gstp1, Nqo1, Por, UGT1A6, Zbtb16 (PMID 23292798)

UAB 30 analog results in decreased expression of mRNA:
- Acsl4, Cyp1a2, Gstm3, Gys2, Scp2, UGT1A6 (PMID 23292798)

Effects on cell and tissue processes:
- UAB 30 analog results in increased triglyceride biosynthetic process, in Liver (PMID 23292798)
